Complement Factor H-Related Proteins FHR1 and FHR5 Interact With Extracellular Matrix Ligands, Reduce Factor H Regulatory Activity and Enhance Complement Activation
Complement Factor H-Related Proteins FHR1 and FHR5 Interact With Extracellular Matrix Ligands, Reduce Factor H Regulatory Activity and Enhance Complement Activation. Alexandra Papp, et al. Front Immunol. 2022;13:845953. PMC8980529, F10

Schematic overview of the interaction between FH/FHRs and the ECM. FHR1 and FHR5 can bind to ECM components and competitively inhibit the binding of FH, thus reducing the complement regulatory activity of FH. The ECM-bound FHR1 and FHR5 may also directly enhance alternative pathway activation by binding C3(H2O) and C3b and allowing formation of C3 convertase.

Possible Homo sapiens genes, matched automatically to the figure's text: CFHR1, FH, PRELP, CFHR5, C3, ERVK-3, ERVK-13
